Regulated entity: HDAC3
Type: protein
Organism: Homo sapiens
Identifier: O15379
Protein name: Histone deacetylase 3

Curated causal relations that act on it:
- RB1 (Retinoblastoma-associated protein) up-regulates HDAC3 (indirect).
  Evidence (PMID 14560017; Homo sapiens): We find that active rb mediates histone deacetylation on cyclin a, cdc2, topoisomerase iialfa, and thymidylate synthase promoters. We also demonstrate that this deacetylation is hdac dependent, since the hdac inhibitor trichostatin a (tsa) prevented histone deacetylation at each promoter.
- ALDH2 (Aldehyde dehydrogenase, mitochondrial) up-regulates the activity of HDAC3 by binding; regulator modified by phosphorylation:Thr429.
  Evidence (PMID 28056995; in vitro): Consistent with previous data, HDAC3 only bound to the ATP6V0E2 promoter in the presence of ALDH2. Taken together, our data demonstrate that in the macrophages of LDLR-KO or ALDH2 rs671 mutant, AMPK phosphorylates ALDH2 at T356, which enables its nuclear translocation. Once in the nucleus, ALDH2 binds to HDAC3 and suppresses the transcription and protein expression of ATP6V0E2.
- BCL3 (B-cell lymphoma 3 protein) up-regulates HDAC3 by binding.
  Evidence (PMID 15469820; Homo sapiens): We show that bcl-3 is a substrate for the protein kinase gsk3 and that gsk3-mediated bcl-3 phosphorylation, which is inhibited by akt activation, targets its degradation through the proteasome pathway. This phosphorylation modulates its association with hdac1, 3 and 6.
- BCOR (BCL-6 corepressor) up-regulates the activity of HDAC3 by binding.
  Evidence (PMID 10898795; Homo sapiens): BCoR can interact w Because HDACs appear to be involved in repression by an increasing number of transcriptional repressors, we tested whether BCoR can associate with HDACs. BCoR can interact with HDAC1, HDAC3, and HDAC-B/5 more strongly than with HDAC-A/4, HDAC-C, HDAC-D, and HDAC-E.
- CCND1 (G1/S-specific cyclin-D1) up-regulates HDAC3 by binding.
  Evidence (PMID 15713663; Homo sapiens): Collectively, these studies suggest an important role of cyclin d1 in regulation of ppargamma-mediated adipocyte differentiation through recruitment of hdacs to regulate ppar response element local chromatin structure and ppargamma function.
- CSNK2A1 (Casein kinase II subunit alpha) up-regulates the activity of HDAC3 by phosphorylation at Ser424 (DHDNDKEsDVEI).
  Evidence (PMID 15805470; Homo sapiens): A protein kinase CK2 phosphoacceptor site in the HDAC3 protein was identified at position Ser424, which is a nonconserved residue among the class I HDACs. Mutation of this residue was found to reduce deacetylase activity.
- GSK3B (Glycogen synthase kinase-3 beta) up-regulates the activity of HDAC3 by phosphorylation.
  Evidence (PMID 21289184; Homo sapiens): Given that pharmacological inhibition of GSK3beta inhibits HDAC3 neurotoxicity, we explored the possibility that HDAC3 was directly phosphorylated by GSK3beta. HDAC3 is directly phosphorylated by GSK3β, suggesting that the neuronal death-promoting action of GSK3β could be mediated through HDAC3 phosphorylation.
- PINK1 (Serine/threonine-protein kinase PINK1, mitochondrial) up-regulates the activity of HDAC3 by phosphorylation at Ser424 (DHDNDKEsDVEI).
  Evidence (PMID 25305081; Homo sapiens): PINK1 positively regulates HDAC3 to suppress dopaminergic neuronal cell death. PINK1 prevents H2O2-induced C-terminal cleavage of HDAC3 via phosphorylation of HDAC3 at Ser-424, which is reversed by protein phosphatase 4c.
- SRC (Proto-oncogene tyrosine-protein kinase Src) up-regulates the activity of HDAC3 by phosphorylation at Tyr325 (AISEELPySEYFEYF), Tyr331 (PYSEYFEyFAPDFTL), Tyr328 (EELPYSEyFEYFAPD).
  Evidence (PMID 30317579; in vitro): C-Src also phosphorylated three tyrosine sites of HDAC3 at tyrosine 325, 328, and 331. Importantly, wild-type c-Src increases HDAC3 activity, but not mutant c-SrcK298M (kinase inactive form).
- TBK1 (Serine/threonine-protein kinase TBK1) up-regulates the activity of HDAC3 by phosphorylation.
  Evidence (PMID 32772249; Homo sapiens): The feedback of activation of HDAC3 by TBK1 was able to further enhance IFN production and IFN-STAT activation. We found that HDAC3 could be phosphorylated by TBK1.
- GATA1 (Erythroid transcription factor) up-regulates the activity of HDAC3 by relocalization.
  Evidence (PMID 25726523; Homo sapiens, breast cancer cell): GATA1 is a new substrate of p21-activated kinase 5 (PAK5), which is phosphorylated on serine 161 and 187 (S161 and S187). GATA1 recruits HDAC3/4 to E-cadherin promoter, which is reduced by GATA1 S161A S187A mutant. These data indicate that phosphorylated GATA1 recruits more HDAC3/4 to promote transcriptional repression of E-cadherin, leading to the EMT of breast cancer cells.
- CCAR2 (Cell cycle and apoptosis regulator protein 2) down-regulates the activity of HDAC3 by binding.
  Evidence (PMID 26158765): Besides SIRT1, CCAR2 inhibits the activity of the histone-modifying enzymes SUV39H1 and HDAC3 [9, 10], thus playing an important role in chromatin structure regulation.
- (S)-N-Hydroxy-4-(3-methyl-2-phenylbutanamido)benzamide (chemical) down-regulates the activity of HDAC3 by chemical inhibition.
  Evidence (PMID 31908417; Homo sapiens): The present study aimed to detect HDAC1 expression in and around ESCC tissues and comprehensively assess the anti-ESCC effects of AR-42, a phenylbutyrate-derived pan-HDAC inhibitor with low nanomolar IC50s against HDACs including HDAC1. AR-42 developed by Chen et al is an orally bioavailable hydroxamate-tethered phenylbutyrate derivative with strong inhibitory activity against class I (HDAC 1, 2, 3 and 8) and class IIb (HDAC 6 and 10) HDACs.
- 3-[(dimethylamino)methyl]-N-[2-[4-[(hydroxyamino)-oxomethyl]phenoxy]ethyl]-2-benzofurancarboxamide (chemical) down-regulates HDAC3 by chemical inhibition.
  Evidence (Other; Homo sapiens; Selleck)
- 4-(4-chloro-2-methylphenoxy)-N-hydroxybutanamide (chemical) down-regulates HDAC3 by chemical inhibition.
  Evidence (Other; Homo sapiens; Selleck)
- 6-(1,3-dioxo-2-benzo[de]isoquinolinyl)-N-hydroxyhexanamide (chemical) down-regulates the activity of HDAC3 by chemical inhibition.
  Evidence (PMID 20139990; in vitro): Collaboratively, we synthesized and assembled a panel of structurally-diverse small-molecule HDACi 1, 2, 7-20 that comprise most of the relevant literature-reported tool compounds and pharmaceutically developed clinical candidates (Supplementary Fig 3). We next conducted a high-throughput, precise profiling of HDACi potency against all Class I and II enzymes, in a miniaturized dose-ranging format (Supplementary Table 1).
- CUDC-101 (chemical) down-regulates the activity of HDAC3 by chemical inhibition.
  Evidence (PMID 20143778; in vitro): By incorporating histone deacetylase (HDAC) inhibitory functionality into the pharmacophore of the epidermal growth factor receptor (EGFR) and human epidermal growth factor receptor 2 (HER2) inhibitors, we synthesized a novel series of compounds with potent, multiacting HDAC, EGFR, and HER2 inhibition and identified 7-(4-(3-ethynylphenylamino)-7-methoxyquinazolin-6-yloxy)-N-hydroxyheptanamide 8 (CUDC-101) as a drug candidate, which is now in clinical development. 8 displays potent in vitro inhibitory activity against HDAC, EGFR, and HER2 with an IC(50) of 4.4, 2.4, and 15.7 nM, respectively.
- CUDC-907 (chemical) down-regulates HDAC3 by chemical inhibition.
  Evidence (Other; Homo sapiens; Selleck)
- JWOGUUIOCYMBPV-GMFLJSBRSA-N (chemical) down-regulates the activity of HDAC3 by chemical inhibition.
  Evidence (PMID 20139990; in vitro): Collaboratively, we synthesized and assembled a panel of structurally-diverse small-molecule HDACi 1, 2, 7-20 that comprise most of the relevant literature-reported tool compounds and pharmaceutically developed clinical candidates (Supplementary Fig 3). We next conducted a high-throughput, precise profiling of HDACi potency against all Class I and II enzymes, in a miniaturized dose-ranging format (Supplementary Table 1).
  Evidence (PMID 17868033; Homo sapiens): Apicidin inhibited rhHDACs 2 and 3 in the nanomolar range.
  Evidence (PMID 17868033; in vitro): Our findings suggest that hydroxamic acid-derived compounds such as TSA, NVP-LAQ824, panobinostat, ITF2357, vorinostat and belinostat act as potent pan-HDAC isoform inhibitors. A notable observation was the similarity between belinostat and vorinostat in the biochemical isoform assays; both compounds exhibit similar EC50 values in all but the HDAC8 assay.
- N-(2-aminophenyl)-4-[[[4-(3-pyridinyl)-2-pyrimidinyl]amino]methyl]benzamide (chemical) down-regulates HDAC3 by chemical inhibition.
  Evidence (Other; Homo sapiens; Selleck)
- N-(2-aminophenyl)-4-[[[4-(3-pyridinyl)-2-pyrimidinyl]amino]methyl]benzamide (chemical) down-regulates the activity of HDAC3 by chemical inhibition.
  Evidence (PMID 17868033; in vitro): Our findings suggest that hydroxamic acid-derived compounds such as TSA, NVP-LAQ824, panobinostat, ITF2357, vorinostat and belinostat act as potent pan-HDAC isoform inhibitors. A notable observation was the similarity between belinostat and vorinostat in the biochemical isoform assays; both compounds exhibit similar EC50 values in all but the HDAC8 assay.
  Evidence (PMID 20139990; in vitro): Collaboratively, we synthesized and assembled a panel of structurally-diverse small-molecule HDACi 1, 2, 7-20 that comprise most of the relevant literature-reported tool compounds and pharmaceutically developed clinical candidates (Supplementary Fig 3). We next conducted a high-throughput, precise profiling of HDACi potency against all Class I and II enzymes, in a miniaturized dose-ranging format (Supplementary Table 1).
- N-[4-[(hydroxyamino)-oxomethyl]phenyl]carbamic acid [6-(diethylaminomethyl)-2-naphthalenyl]methyl ester (chemical) down-regulates the activity of HDAC3 by chemical inhibition.
  Evidence (PMID 20139990; in vitro): Collaboratively, we synthesized and assembled a panel of structurally-diverse small-molecule HDACi 1, 2, 7-20 that comprise most of the relevant literature-reported tool compounds and pharmaceutically developed clinical candidates (Supplementary Fig 3). We next conducted a high-throughput, precise profiling of HDACi potency against all Class I and II enzymes, in a miniaturized dose-ranging format (Supplementary Table 1).
  Evidence (PMID 17868033; in vitro): Our findings suggest that hydroxamic acid-derived compounds such as TSA, NVP-LAQ824, panobinostat, ITF2357, vorinostat and belinostat act as potent pan-HDAC isoform inhibitors. A notable observation was the similarity between belinostat and vorinostat in the biochemical isoform assays; both compounds exhibit similar EC50 values in all but the HDAC8 assay.
- N-hydroxy-3-[4-[[2-hydroxyethyl-[2-(1H-indol-3-yl)ethyl]amino]methyl]phenyl]-2-propenamide (chemical) down-regulates the activity of HDAC3 by chemical inhibition.
  Evidence (PMID 20139990; in vitro): Collaboratively, we synthesized and assembled a panel of structurally-diverse small-molecule HDACi 1, 2, 7-20 that comprise most of the relevant literature-reported tool compounds and pharmaceutically developed clinical candidates (Supplementary Fig 3). We next conducted a high-throughput, precise profiling of HDACi potency against all Class I and II enzymes, in a miniaturized dose-ranging format (Supplementary Table 1).
  Evidence (PMID 17868033; in vitro): Our findings suggest that hydroxamic acid-derived compounds such as TSA, NVP-LAQ824, panobinostat, ITF2357, vorinostat and belinostat act as potent pan-HDAC isoform inhibitors. A notable observation was the similarity between belinostat and vorinostat in the biochemical isoform assays; both compounds exhibit similar EC50 values in all but the HDAC8 assay.
- belinostat (chemical) down-regulates the activity of HDAC3 by chemical inhibition.
  Evidence (PMID 17868033; in vitro): Our findings suggest that hydroxamic acid-derived compounds such as TSA, NVP-LAQ824, panobinostat, ITF2357, vorinostat and belinostat act as potent pan-HDAC isoform inhibitors. A notable observation was the similarity between belinostat and vorinostat in the biochemical isoform assays; both compounds exhibit similar EC50 values in all but the HDAC8 assay.
  Evidence (PMID 20139990; in vitro): Collaboratively, we synthesized and assembled a panel of structurally-diverse small-molecule HDACi 1, 2, 7-20 that comprise most of the relevant literature-reported tool compounds and pharmaceutically developed clinical candidates (Supplementary Fig 3). We next conducted a high-throughput, precise profiling of HDACi potency against all Class I and II enzymes, in a miniaturized dose-ranging format (Supplementary Table 1).
- entinostat (chemical) down-regulates the activity of HDAC3 by chemical inhibition.
  Evidence (PMID 17868033; in vitro): Our findings suggest that hydroxamic acid-derived compounds such as TSA, NVP-LAQ824, panobinostat, ITF2357, vorinostat and belinostat act as potent pan-HDAC isoform inhibitors. A notable observation was the similarity between belinostat and vorinostat in the biochemical isoform assays; both compounds exhibit similar EC50 values in all but the HDAC8 assay.
  Evidence (PMID 20139990; in vitro): Collaboratively, we synthesized and assembled a panel of structurally-diverse small-molecule HDACi 1, 2, 7-20 that comprise most of the relevant literature-reported tool compounds and pharmaceutically developed clinical candidates (Supplementary Fig 3). We next conducted a high-throughput, precise profiling of HDACi potency against all Class I and II enzymes, in a miniaturized dose-ranging format (Supplementary Table 1).
- entinostat (chemical) down-regulates HDAC3 by chemical inhibition.
  Evidence (Other; Homo sapiens; Selleck)
- panobinostat (chemical) down-regulates the activity of HDAC3 by chemical inhibition.
  Evidence (PMID 17868033; in vitro): Our findings suggest that hydroxamic acid-derived compounds such as TSA, NVP-LAQ824, panobinostat, ITF2357, vorinostat and belinostat act as potent pan-HDAC isoform inhibitors. A notable observation was the similarity between belinostat and vorinostat in the biochemical isoform assays; both compounds exhibit similar EC50 values in all but the HDAC8 assay.
- romidepsin (chemical) down-regulates the activity of HDAC3 by chemical inhibition.
  Evidence (PMID 20139990; in vitro): Collaboratively, we synthesized and assembled a panel of structurally-diverse small-molecule HDACi 1, 2, 7-20 that comprise most of the relevant literature-reported tool compounds and pharmaceutically developed clinical candidates (Supplementary Fig 3). We next conducted a high-throughput, precise profiling of HDACi potency against all Class I and II enzymes, in a miniaturized dose-ranging format (Supplementary Table 1).
- tacedinaline (chemical) down-regulates the activity of HDAC3 by chemical inhibition.
  Evidence (PMID 20139990; in vitro): Collaboratively, we synthesized and assembled a panel of structurally-diverse small-molecule HDACi 1, 2, 7-20 that comprise most of the relevant literature-reported tool compounds and pharmaceutically developed clinical candidates (Supplementary Fig 3). We next conducted a high-throughput, precise profiling of HDACi potency against all Class I and II enzymes, in a miniaturized dose-ranging format (Supplementary Table 1).
- trichostatin A (chemical) down-regulates the activity of HDAC3 by chemical inhibition.
  Evidence (PMID 17868033; in vitro): Our findings suggest that hydroxamic acid-derived compounds such as TSA, NVP-LAQ824, panobinostat, ITF2357, vorinostat and belinostat act as potent pan-HDAC isoform inhibitors. A notable observation was the similarity between belinostat and vorinostat in the biochemical isoform assays; both compounds exhibit similar EC50 values in all but the HDAC8 assay.
  Evidence (PMID 20139990; in vitro): Collaboratively, we synthesized and assembled a panel of structurally-diverse small-molecule HDACi 1, 2, 7-20 that comprise most of the relevant literature-reported tool compounds and pharmaceutically developed clinical candidates (Supplementary Fig 3). We next conducted a high-throughput, precise profiling of HDACi potency against all Class I and II enzymes, in a miniaturized dose-ranging format (Supplementary Table 1).
- vorinostat (chemical) down-regulates the activity of HDAC3 by chemical inhibition.
  Evidence (PMID 20139990; in vitro): Collaboratively, we synthesized and assembled a panel of structurally-diverse small-molecule HDACi 1, 2, 7-20 that comprise most of the relevant literature-reported tool compounds and pharmaceutically developed clinical candidates (Supplementary Fig 3). We next conducted a high-throughput, precise profiling of HDACi potency against all Class I and II enzymes, in a miniaturized dose-ranging format (Supplementary Table 1).
  Evidence (PMID 17868033; in vitro): Our findings suggest that hydroxamic acid-derived compounds such as TSA, NVP-LAQ824, panobinostat, ITF2357, vorinostat and belinostat act as potent pan-HDAC isoform inhibitors. A notable observation was the similarity between belinostat and vorinostat in the biochemical isoform assays; both compounds exhibit similar EC50 values in all but the HDAC8 assay.
- PPP4C (Serine/threonine-protein phosphatase 4 catalytic subunit) down-regulates the activity of HDAC3 by dephosphorylation at Ser424 (DHDNDKEsDVEI).
  Evidence (PMID 15805470; Homo sapiens): Here we demonstrate that, in addition to protein-protein interactions with NCoR/SMRT, the activity of HDAC3 is regulated by both phosphorylation and dephosphorylation. A protein kinase CK2 phosphoacceptor site in the HDAC3 protein was identified at position Ser424, which is a nonconserved residue among the class I HDACs. Mutation of this residue was found to reduce deacetylase activity. Significantly, both overexpression and siRNA knock-down approaches, and analysis of cells devoid of PP4c, unequivocally show that HDAC3 activity is inversely proportional to the cellular abundance of PP4(c).
- HIPK2 (Homeodomain-interacting protein kinase 2) down-regulates the activity of HDAC3 by phosphorylation at Ser374 (KMLNHAPsVQIHDVP).
  Evidence (PMID 34244427; Mus musculus, MEF cell): Mechanistically, HIPK2 bound and phosphorylated histone deacetylase 3 (HDAC3) at serine 374 to inhibit its enzymatic activity, thus reducing the deacetylation of p65 at lysine 218 to suppress NF-κB activation.